# Gastrin/cholecystokinin type B receptor (gene CCKBR, UniProt P32239, HMDBP02559, locus 11p15.4); also called CCK-B receptor, CCK-BR, CCK2-R, Cholecystokinin-2 receptor

Organism: Homo sapiens
Location: Cell membrane; Multi-pass membrane protein
General function: Involved in G-protein coupled receptor protein signaling pathway
Specific function: Isoform 2 is constitutively activated and may regulate cancer cell proliferation via a gastrin-independent mechanism
Domains: 7tm_1 (PF00001)

## Pathways
Betazole Action Pathway (SMP00736); Cimetidine Action Pathway (SMP00232); Esomeprazole Action Pathway (SMP00225); Famotidine Action Pathway (SMP00231); Gastric Acid Production (SMP00589); Lafutidine H2-Antihistamine Action (SMP51038); Lansoprazole Action Pathway (SMP00227); Metiamide Action Pathway (SMP00735); Nizatidine Action Pathway (SMP00233); Omeprazole Action Pathway (SMP00226); Pantoprazole Action Pathway (SMP00228); Pirenzepine Action Pathway (SMP00246); Rabeprazole Action Pathway (SMP00229); Ranitidine Action Pathway (SMP00230); Roxatidine acetate Action Pathway (SMP00734)

## Associated metabolites
Calcium; Pentagastrin (PMID 12073167, 15157745, 1732532, 3004700, 7491961, 11752352); Cholecystokinin

## Gene Ontology
Component: intrinsic to membrane; integral to membrane; membrane part; cell part
Function: neuropeptide receptor activity; peptide receptor activity; peptide receptor activity, g-protein coupled; gastrin receptor activity; molecular transducer activity; signal transducer activity; receptor activity; cholecystokinin receptor activity
Process: signaling; signaling pathway; cell surface receptor linked signaling pathway; g-protein coupled receptor protein signaling pathway

## References
PMID 14702039, PMID 15489334, PMID 1280419, PMID 7681836, PMID 8349705, PMID 8415658, PMID 8185170, PMID 7848914, PMID 7887934, PMID 10913157, PMID 11495676, PMID 12429993, PMID 9872672, PMID 8221657, PMID 8222757, PMID 11926817